Relations of Homo sapiens LNCOC1 in Comparative Toxicogenomics Database, through Pathway Commons

LNCOC1 is affected by O-methyleugenol [PMID 32234424]; aristolochic acid A [PMID 33212167].